Mycotoxin biosynthesis in Penicillium ochrochloron (part 1 of 2)

Class: Mycotoxin biosynthesis

Member: Terpene cyclase ptmA, gene ptmA, UniProt A0A140JWS9, EC 5.4.99.-
  Location: Membrane; Multi-pass membrane protein
  Function: Terpene cyclase; part of the gene cluster that mediates the biosynthesis of the indole diterpenes penitrems (PubMed:25831977, PubMed:40308950). Within the pathway, ptmA catalyzes tetrahydropyran (THP) ring formation and converts the 30,40-epoxyemindole SB intermediate into paspaline (PubMed:40308950). The geranylgeranyl diphosphate (GGPP) synthase ptmG catalyzes the first step in penitrem biosynthesis via conversion of farnesyl pyrophosphate and isopentyl pyrophosphate into geranylgeranyl pyrophosphate (GGPP). Condensation of indole-3-glycerol phosphate with GGPP by ptmC then forms 3-geranylgeranylindole (3-GGI). The FAD-dependent monooxygenase ptmM performs epoxidation of 3-GGI to yield 13,14-epoxy-3-GGI. The terpene cyclase ptmB then produces emindole SB via cyclization of 13,14-epoxy-3-GGI which is further epoxidated by ptmM to yield 30,40-epoxyemindole SB. The terpene cyclase ptmA then catalyzes tetrahydropyran (THP) ring formation to form paspaline. Paspaline is subsequently converted to 13-desoxypaxilline by ptmP, the latter being then converted to paxilline by ptmQ. Paxilline is converted to beta-paxitriol via C-10 ketoreduction by the short-chain dehydrogenase ptmH which can be monoprenylated at the C-20 by the indole diterpene prenyltransferase ptmD. A two-step elimination (acetylation and elimination) process performed by the O-acetyltransferase ptmV and ptmI leads to the production of the prenylated form of penijanthine. The FAD-linked oxidoreductase ptmO then converts the prenylated form of penijanthine into PC-M5 which is in turn transformed into PC-M4 by the aromatic dimethylallyltransferase ptmE. Five sequential oxidative transformations performed by the cytochrome P450 monooxygenases ptmK, ptmU, ptmL, ptmN and ptmJ yield the various penitrem compounds. PtmK, ptmU and ptmM are involved in the formation of the key bicyclic ring of penitrem C via the formation of the intermediates secopenitrem D and penitrem D. PtmL catalyzes the epoxidation of penitrem D and C to yield penitrem B and F, respectively. PtmJ catalyzes the last benzylic hydroxylation to convert penitrem B to prenitrem E and penitrem F to penitrem A (Probable).
  Evidence for the pathway: experimental (PMID:40308950)
Member: Terpene cyclase ptmB, gene ptmB, UniProt A0A140JWT2, EC 4.2.3.-
  Location: Membrane; Multi-pass membrane protein
  Function: Terpene cyclase; part of the gene cluster that mediates the biosynthesis of the indole diterpenes penitrems (PubMed:25831977). Within the pathway, ptmB catalyzes the cyclization of 13,14-epoxy-3-GGI to produce the emindole SB intermediate (By similarity). The geranylgeranyl diphosphate (GGPP) synthase ptmG catalyzes the first step in penitrem biosynthesis via conversion of farnesyl pyrophosphate and isopentyl pyrophosphate into geranylgeranyl pyrophosphate (GGPP). Condensation of indole-3-glycerol phosphate with GGPP by ptmC then forms 3-geranylgeranylindole (3-GGI). The FAD-dependent monooxygenase ptmM performs epoxidation of 3-GGI to yield 13,14-epoxy-3-GGI. The terpene cyclase ptmB then produces emindole SB via cyclization of 13,14-epoxy-3-GGI which is further epoxidated by ptmM to yield 30,40-epoxyemindole SB. The terpene cyclase ptmA then catalyzes tetrahydropyran (THP) ring formation to form paspaline. Paspaline is subsequently converted to 13-desoxypaxilline by ptmP, the latter being then converted to paxilline by ptmQ. Paxilline is converted to beta-paxitriol via C-10 ketoreduction by the short-chain dehydrogenase ptmH which can be monoprenylated at the C-20 by the indole diterpene prenyltransferase ptmD. A two-step elimination (acetylation and elimination) process performed by the O-acetyltransferase ptmV and ptmI leads to the production of the prenylated form of penijanthine. The FAD-linked oxidoreductase ptmO then converts the prenylated form of penijanthine into PC-M5 which is in turn transformed into PC-M4 by the aromatic dimethylallyltransferase ptmE. Five sequential oxidative transformations performed by the cytochrome P450 monooxygenases ptmK, ptmU, ptmL, ptmN and ptmJ yield the various penitrem compounds. PtmK, ptmU and ptmM are involved in the formation of the key bicyclic ring of penitrem C via the formation of the intermediates secopenitrem D and penitrem D. PtmL catalyzes the epoxidation of penitrem D and C to yield penitrem B and F, respectively. PtmJ catalyzes the last benzylic hydroxylation to convert penitrem B to prenitrem E and penitrem F to penitrem A (Probable).
  Evidence for the pathway: experimental (PMID:25831977)
Member: Prenyl transferase ptmC, gene ptmC, UniProt A0A140JWT3, EC 2.5.1.-
  Location: Membrane; Single-pass membrane protein
  Function: Prenyl transferase; part of the gene cluster that mediates the biosynthesis of the indole diterpenes penitrems (PubMed:25831977). Within the pathway, ptmC is responsible of the condensation of indole-3-glycerol phosphate with geranylgeranyl diphosphate (GGPP) to produce 3-geranylgeranylindole (3-GGI) (By similarity). The geranylgeranyl diphosphate (GGPP) synthase ptmG catalyzes the first step in penitrem biosynthesis via conversion of farnesyl pyrophosphate and isopentyl pyrophosphate into geranylgeranyl pyrophosphate (GGPP). Condensation of indole-3-glycerol phosphate with GGPP by ptmC then forms 3-geranylgeranylindole (3-GGI). The FAD-dependent monooxygenase ptmM performs epoxidation of 3-GGI to yield 13,14-epoxy-3-GGI. The terpene cyclase ptmB then produces emindole SB via cyclization of 13,14-epoxy-3-GGI which is further epoxidated by ptmM to yield 30,40-epoxyemindole SB. The terpene cyclase ptmA then catalyzes tetrahydropyran (THP) ring formation to form paspaline. Paspaline is subsequently converted to 13-desoxypaxilline by ptmP, the latter being then converted to paxilline by ptmQ. Paxilline is converted to beta-paxitriol via C-10 ketoreduction by the short-chain dehydrogenase ptmH which can be monoprenylated at the C-20 by the indole diterpene prenyltransferase ptmD. A two-step elimination (acetylation and elimination) process performed by the O-acetyltransferase ptmV and ptmI leads to the production of the prenylated form of penijanthine. The FAD-linked oxidoreductase ptmO then converts the prenylated form of penijanthine into PC-M5 which is in turn transformed into PC-M4 by the aromatic dimethylallyltransferase ptmE. Five sequential oxidative transformations performed by the cytochrome P450 monooxygenases ptmK, ptmU, ptmL, ptmN and ptmJ yield the various penitrem compounds. PtmK, ptmU and ptmM are involved in the formation of the key bicyclic ring of penitrem C via the formation of the intermediates secopenitrem D and penitrem D. PtmL catalyzes the epoxidation of penitrem D and C to yield penitrem B and F, respectively. PtmJ catalyzes the last benzylic hydroxylation to convert penitrem B to prenitrem E and penitrem F to penitrem A (Probable).
  Evidence for the pathway: experimental (PMID:25831977)
Member: Indole diterpene prenyltransferase ptmD, gene ptmD, UniProt A0A140JWS8, EC 2.5.1.-
  Function: Indole diterpene prenyltransferase; part of the gene cluster that mediates the biosynthesis of the indole diterpenes penitrems (PubMed:25831977). Within the pathway, ptmD is responsible of the monoprenylation of the intermediate beta-paxitriol at position C-20 (PubMed:25831977). The geranylgeranyl diphosphate (GGPP) synthase ptmG catalyzes the first step in penitrem biosynthesis via conversion of farnesyl pyrophosphate and isopentyl pyrophosphate into geranylgeranyl pyrophosphate (GGPP). Condensation of indole-3-glycerol phosphate with GGPP by ptmC then forms 3-geranylgeranylindole (3-GGI). The FAD-dependent monooxygenase ptmM performs epoxidation of 3-GGI to yield 13,14-epoxy-3-GGI. The terpene cyclase ptmB then produces emindole SB via cyclization of 13,14-epoxy-3-GGI which is further epoxidated by ptmM to yield 30,40-epoxyemindole SB. The terpene cyclase ptmA then catalyzes tetrahydropyran (THP) ring formation to form paspaline. Paspaline is subsequently converted to 13-desoxypaxilline by ptmP, the latter being then converted to paxilline by ptmQ. Paxilline is converted to beta-paxitriol via C-10 ketoreduction by the short-chain dehydrogenase ptmH which can be monoprenylated at the C-20 by the indole diterpene prenyltransferase ptmD. A two-step elimination (acetylation and elimination) process performed by the O-acetyltransferase ptmV and ptmI leads to the production of the prenylated form of penijanthine. The FAD-linked oxidoreductase ptmO then converts the prenylated form of penijanthine into PC-M5 which is in turn transformed into PC-M4 by the aromatic dimethylallyltransferase ptmE. Five sequential oxidative transformations performed by the cytochrome P450 monooxygenases ptmK, ptmU, ptmL, ptmN and ptmJ yield the various penitrem compounds. PtmK, ptmU and ptmM are involved in the formation of the key bicyclic ring of penitrem C via the formation of the intermediates secopenitrem D and penitrem D. PtmL catalyzes the epoxidation of penitrem D and C to yield penitrem B and F, respectively. PtmJ catalyzes the last benzylic hydroxylation to convert penitrem B to prenitrem E and penitrem F to penitrem A (Probable).
  Evidence for the pathway: experimental (PMID:25831977)
Member: Aromatic prenyl transferase ptmE, gene ptmE, UniProt A0A140JWU0, EC 2.5.1.-
  Function: Aromatic prenyl transferase; part of the gene cluster that mediates the biosynthesis of the indole diterpenes penitrems (PubMed:25831977). Within the pathway, ptmE converts intermediate PC-M5 into intermediate PC-M4 to install the bicyclo[3.2.0]heptane skeleton (PubMed:25831977). The geranylgeranyl diphosphate (GGPP) synthase ptmG catalyzes the first step in penitrem biosynthesis via conversion of farnesyl pyrophosphate and isopentyl pyrophosphate into geranylgeranyl pyrophosphate (GGPP). Condensation of indole-3-glycerol phosphate with GGPP by ptmC then forms 3-geranylgeranylindole (3-GGI). The FAD-dependent monooxygenase ptmM performs epoxidation of 3-GGI to yield 13,14-epoxy-3-GGI. The terpene cyclase ptmB then produces emindole SB via cyclization of 13,14-epoxy-3-GGI which is further epoxidated by ptmM to yield 30,40-epoxyemindole SB. The terpene cyclase ptmA then catalyzes tetrahydropyran (THP) ring formation to form paspaline. Paspaline is subsequently converted to 13-desoxypaxilline by ptmP, the latter being then converted to paxilline by ptmQ. Paxilline is converted to beta-paxitriol via C-10 ketoreduction by the short-chain dehydrogenase ptmH which can be monoprenylated at the C-20 by the indole diterpene prenyltransferase ptmD. A two-step elimination (acetylation and elimination) process performed by the O-acetyltransferase ptmV and ptmI leads to the production of the prenylated form of penijanthine. The FAD-linked oxidoreductase ptmO then converts the prenylated form of penijanthine into PC-M5 which is in turn transformed into PC-M4 by the aromatic dimethylallyltransferase ptmE. Five sequential oxidative transformations performed by the cytochrome P450 monooxygenases ptmK, ptmU, ptmL, ptmN and ptmJ yield the various penitrem compounds. PtmK, ptmU and ptmM are involved in the formation of the key bicyclic ring of penitrem C via the formation of the intermediates secopenitrem D and penitrem D. PtmL catalyzes the epoxidation of penitrem D and C to yield penitrem B and F, respectively. PtmJ catalyzes the last benzylic hydroxylation to convert penitrem B to prenitrem E and penitrem F to penitrem A (Probable).
  Evidence for the pathway: experimental (PMID:25831977)
Member: Geranylgeranyl pyrophosphate synthase penG, gene ptmG, UniProt A0A140JWS2, EC 2.5.1.-, 2.5.1.1, 2.5.1.29, 2.5.1.10
  isopentenyl diphosphate + dimethylallyl diphosphate = (2E)-geranyl diphosphate + diphosphate [RHEA:22408]
  isopentenyl diphosphate + (2E)-geranyl diphosphate = (2E,6E)-farnesyl diphosphate + diphosphate [RHEA:19361]
  isopentenyl diphosphate + (2E,6E)-farnesyl diphosphate = (2E,6E,10E)-geranylgeranyl diphosphate + diphosphate [RHEA:17653]
  Cofactors: Mg(2+)
  Evidence for the pathway: experimental (PMID:25831977)
Member: Short-chain dehydrogenase ptmH, gene ptmH, UniProt A0A140JWS5, EC 1.1.1.-
  Function: Short-chain dehydrogenase; part of the gene cluster that mediates the biosynthesis of the indole diterpenes penitrems (PubMed:25831977). Within the pathway, ptmH converts paxilline into beta-paxitriol via C-10 ketoreduction (PubMed:25831977). The geranylgeranyl diphosphate (GGPP) synthase ptmG catalyzes the first step in penitrem biosynthesis via conversion of farnesyl pyrophosphate and isopentyl pyrophosphate into geranylgeranyl pyrophosphate (GGPP). Condensation of indole-3-glycerol phosphate with GGPP by ptmC then forms 3-geranylgeranylindole (3-GGI). The FAD-dependent monooxygenase ptmM performs epoxidation of 3-GGI to yield 13,14-epoxy-3-GGI. The terpene cyclase ptmB then produces emindole SB via cyclization of 13,14-epoxy-3-GGI which is further epoxidated by ptmM to yield 30,40-epoxyemindole SB. The terpene cyclase ptmA then catalyzes tetrahydropyran (THP) ring formation to form paspaline. Paspaline is subsequently converted to 13-desoxypaxilline by ptmP, the latter being then converted to paxilline by ptmQ. Paxilline is converted to beta-paxitriol via C-10 ketoreduction by the short-chain dehydrogenase ptmH which can be monoprenylated at the C-20 by the indole diterpene prenyltransferase ptmD. A two-step elimination (acetylation and elimination) process performed by the O-acetyltransferase ptmV and ptmI leads to the production of the prenylated form of penijanthine. The FAD-linked oxidoreductase ptmO then converts the prenylated form of penijanthine into PC-M5 which is in turn transformed into PC-M4 by the aromatic dimethylallyltransferase ptmE. Five sequential oxidative transformations performed by the cytochrome P450 monooxygenases ptmK, ptmU, ptmL, ptmN and ptmJ yield the various penitrem compounds. PtmK, ptmU and ptmM are involved in the formation of the key bicyclic ring of penitrem C via the formation of the intermediates secopenitrem D and penitrem D. PtmL catalyzes the epoxidation of penitrem D and C to yield penitrem B and F, respectively. PtmJ catalyzes the last benzylic hydroxylation to convert penitrem B to prenitrem E and penitrem F to penitrem A (Probable).
  Evidence for the pathway: experimental (PMID:25831977)
Member: Penitrem biosynthesis cluster 1 protein I, gene ptmI, UniProt A0A140JWS6
  Function: Part of the gene cluster that mediates the biosynthesis of the indole diterpenes penitrems (PubMed:25831977). Within the pathway, ptmI is involved in the two-step elimination (acetylation and elimination) process performed by the O-acetyltransferase ptmV that leads to the production of the prenylated form of penijanthine (PubMed:25831977). The geranylgeranyl diphosphate (GGPP) synthase ptmG catalyzes the first step in penitrem biosynthesis via conversion of farnesyl pyrophosphate and isopentyl pyrophosphate into geranylgeranyl pyrophosphate (GGPP). Condensation of indole-3-glycerol phosphate with GGPP by ptmC then forms 3-geranylgeranylindole (3-GGI). The FAD-dependent monooxygenase ptmM performs epoxidation of 3-GGI to yield 13,14-epoxy-3-GGI. The terpene cyclase ptmB then produces emindole SB via cyclization of 13,14-epoxy-3-GGI which is further epoxidated by ptmM to yield 30,40-epoxyemindole SB. The terpene cyclase ptmA then catalyzes tetrahydropyran (THP) ring formation to form paspaline. Paspaline is subsequently converted to 13-desoxypaxilline by ptmP, the latter being then converted to paxilline by ptmQ. Paxilline is converted to beta-paxitriol via C-10 ketoreduction by the short-chain dehydrogenase ptmH which can be monoprenylated at the C-20 by the indole diterpene prenyltransferase ptmD. A two-step elimination (acetylation and elimination) process performed by the O-acetyltransferase ptmV and ptmI leads to the production of the prenylated form of penijanthine. The FAD-linked oxidoreductase ptmO then converts the prenylated form of penijanthine into PC-M5 which is in turn transformed into PC-M4 by the aromatic dimethylallyltransferase ptmE. Five sequential oxidative transformations performed by the cytochrome P450 monooxygenases ptmK, ptmU, ptmL, ptmN and ptmJ yield the various penitrem compounds. PtmK, ptmU and ptmM are involved in the formation of the key bicyclic ring of penitrem C via the formation of the intermediates secopenitrem D and penitrem D. PtmL catalyzes the epoxidation of penitrem D and C to yield penitrem B and F, respectively. PtmJ catalyzes the last benzylic hydroxylation to convert penitrem B to prenitrem E and penitrem F to penitrem A (Probable).
  Evidence for the pathway: experimental (PMID:25831977)
Member: Cytochrome P450 monooxygenase ptmJ, gene ptmJ, UniProt A0A140JWT8, EC 1.-.-.-
  Cofactors: heme
  Location: Membrane; Multi-pass membrane protein
  Function: Cytochrome P450 monooxygenase; part of the gene cluster that mediates the biosynthesis of the indole diterpenes penitrems (PubMed:25831977). Within the pathway, ptmJ catalyzes the last benzylic hydroxylation to convert penitrem B to prenitrem E and penitrem F to penitrem A (PubMed:25831977). The geranylgeranyl diphosphate (GGPP) synthase ptmG catalyzes the first step in penitrem biosynthesis via conversion of farnesyl pyrophosphate and isopentyl pyrophosphate into geranylgeranyl pyrophosphate (GGPP). Condensation of indole-3-glycerol phosphate with GGPP by ptmC then forms 3-geranylgeranylindole (3-GGI). The FAD-dependent monooxygenase ptmM performs epoxidation of 3-GGI to yield 13,14-epoxy-3-GGI. The terpene cyclase ptmB then produces emindole SB via cyclization of 13,14-epoxy-3-GGI which is further epoxidated by ptmM to yield 30,40-epoxyemindole SB. The terpene cyclase ptmA then catalyzes tetrahydropyran (THP) ring formation to form paspaline. Paspaline is subsequently converted to 13-desoxypaxilline by ptmP, the latter being then converted to paxilline by ptmQ. Paxilline is converted to beta-paxitriol via C-10 ketoreduction by the short-chain dehydrogenase ptmH which can be monoprenylated at the C-20 by the indole diterpene prenyltransferase ptmD. A two-step elimination (acetylation and elimination) process performed by the O-acetyltransferase ptmV and ptmI leads to the production of the prenylated form of penijanthine. The FAD-linked oxidoreductase ptmO then converts the prenylated form of penijanthine into PC-M5 which is in turn transformed into PC-M4 by the aromatic dimethylallyltransferase ptmE. Five sequential oxidative transformations performed by the cytochrome P450 monooxygenases ptmK, ptmU, ptmL, ptmN and ptmJ yield the various penitrem compounds. PtmK, ptmU and ptmM are involved in the formation of the key bicyclic ring of penitrem C via the formation of the intermediates secopenitrem D and penitrem D. PtmL catalyzes the epoxidation of penitrem D and C to yield penitrem B and F, respectively. PtmJ catalyzes the last benzylic hydroxylation to convert penitrem B to prenitrem E and penitrem F to penitrem A (Probable).
  Evidence for the pathway: experimental (PMID:25831977)
Member: Cytochrome P450 monooxygenase ptmK, gene ptmK, UniProt A0A140JWT9, EC 1.-.-.-
  Cofactors: heme
  Location: Membrane; Single-pass membrane protein
  Function: Cytochrome P450 monooxygenase; part of the gene cluster that mediates the biosynthesis of the indole diterpenes penitrems (PubMed:25831977). Within the pathway, ptmK catalyzes the oxidative transformation of the intermediate PC-M4 to yield secopenitrem D (PubMed:25831977). The geranylgeranyl diphosphate (GGPP) synthase ptmG catalyzes the first step in penitrem biosynthesis via conversion of farnesyl pyrophosphate and isopentyl pyrophosphate into geranylgeranyl pyrophosphate (GGPP). Condensation of indole-3-glycerol phosphate with GGPP by ptmC then forms 3-geranylgeranylindole (3-GGI). The FAD-dependent monooxygenase ptmM performs epoxidation of 3-GGI to yield 13,14-epoxy-3-GGI. The terpene cyclase ptmB then produces emindole SB via cyclization of 13,14-epoxy-3-GGI which is further epoxidated by ptmM to yield 30,40-epoxyemindole SB. The terpene cyclase ptmA then catalyzes tetrahydropyran (THP) ring formation to form paspaline. Paspaline is subsequently converted to 13-desoxypaxilline by ptmP, the latter being then converted to paxilline by ptmQ. Paxilline is converted to beta-paxitriol via C-10 ketoreduction by the short-chain dehydrogenase ptmH which can be monoprenylated at the C-20 by the indole diterpene prenyltransferase ptmD. A two-step elimination (acetylation and elimination) process performed by the O-acetyltransferase ptmV and ptmI leads to the production of the prenylated form of penijanthine. The FAD-linked oxidoreductase ptmO then converts the prenylated form of penijanthine into PC-M5 which is in turn transformed into PC-M4 by the aromatic dimethylallyltransferase ptmE. Five sequential oxidative transformations performed by the cytochrome P450 monooxygenases ptmK, ptmU, ptmL, ptmN and ptmJ yield the various penitrem compounds. PtmK, ptmU and ptmM are involved in the formation of the key bicyclic ring of penitrem C via the formation of the intermediates secopenitrem D and penitrem D. PtmL catalyzes the epoxidation of penitrem D and C to yield penitrem B and F, respectively. PtmJ catalyzes the last benzylic hydroxylation to convert penitrem B to prenitrem E and penitrem F to penitrem A (Probable).
  Evidence for the pathway: experimental (PMID:25831977)
